GerPII, Cytochrome P450 (MITE MITE0000500; uniprot UPI00005DC563, genpept ABB52528.1)

Organism: Streptomyces sp. KCTC 0041BP
Cluster: 10,11-dihydro-8-deoxy-12,13-deepoxy-12,13-dihydrochalcomycin (MIBiG BGC0000047)
Cofactors: Heme, Fe
 GerPII P450 catalyzes hydroxylation at the C8 position to accumulate 8-dehydroxy-12,13-de-epoxydihydrochalcomycin and late-stage intermediate of the 16-membered macrolide antibiotic dihydrochalcomycin (DHC)

Reaction 1: hydroxylation. GerPII P450 catalyzes hydroxylation at the C8 position of dihydrochalcomycin precursor
  COC1C[C@H](C)O[C@@H](O[C@@H]2[C@@H](C)C=CC(=O)O[C@H](C)[C@@H](CO[C@@H]3O[C@H](C)[C@@H](O)[C@@H](OC)[C@@H]3OC)C=CCCC(=O)[C@H](C)C[C@@H]2C)C1O => COC1C[C@H](C)O[C@@H](O[C@@H]2[C@@H](C)C=CC(=O)O[C@H](C)[C@@H](CO[C@@H]3O[C@H](C)[C@@H](O)[C@@H](OC)[C@@H]3OC)C=CCCC(=O)[C@@](C)(O)C[C@@H]2C)C1O
  reaction SMARTS: [#6:1]1-[#6@:8](/[#6:23]-[#8:24]/[#6@:25]2-[#6@@:27](\[#8:32]-[#6:36])-[#6@:28](\[#8:33]-[#6:35])-[#6@:29](\[#8:34])-[#6@@:30](/[#6:31])-[#8:26]-2)-[#6@@:18](\[#6:19])-[#8:17]-[#6:16](=[#8:20])-[#6:15]=[#6:14]-[#6@:13](/[#6:37])-[#6@@:12](\[#8:21]-[#6@@:38]2/[#8:42]/[#6@@:43](-[#6:46])/[#6:41]-[#6:40](-[#8:45]-[#6:47])-[#6:39]-2-[#8:44])-[#6@@:10](/[#6:11])-[#6:9]-[#6@@:6](\[#6:7])-[#6:5](=[#8:22])-[#6:4]-[#6:3]-[#6:2]=1>>[#6:1]1-[#6@:8](/[#6:23]-[#8:24]/[#6@:25]2-[#6@@:27](\[#8:32]-[#6:36])-[#6@:28](\[#8:33]-[#6:35])-[#6@:29](\[#8:34])-[#6@@:30](/[#6:31])-[#8:26]-2)-[#6@@:18](\[#6:19])-[#8:17]-[#6:16](=[#8:20])-[#6:15]=[#6:14]-[#6@:13](/[#6:37])-[#6@@:12](\[#8:21]-[#6@@:38]2/[#8:42]/[#6@@:43](-[#6:46])/[#6:41]-[#6:40](-[#8:45]-[#6:47])-[#6:39]-2-[#8:44])-[#6@@:10](/[#6:11])-[#6:9]-[#6@@:6](-[#8])(\[#6:7])-[#6:5](=[#8:22])-[#6:4]-[#6:3]-[#6:2]=1
  evidence: Knock-out studies; doi:10.1007/s00203-010-0648-7

References: doi:10.1007/s00203-010-0648-7